Causal activity model. Organism: Danio rerio.

1. activity of lrp13b [PMID 31742718]
   is causally upstream of or within cranial skeletal system development [PMID 31742718]
Other statements:
- cranial skeletal system development
- lrp13b
- molecular_function

Gene products: lrp13b

Model: ZDB-PUB-191120-10 enabled by sidkey-88l16.3 Drer